Candidate Homo sapiens genes, from OCR of the figure and alias matching: MUC1, EGF, EGFR

Caption: EGFR multimerization and signaling, illustrating how carbohydrate-binding proteins or carbohydrate-transferases can directly affect transmembrane receptor signal transduction. (A) To be optimal, activation of EGFR signaling was found to involve both a galectin, here being galectin-3, and the glycoprotein MUC1 [,]. (B–D) Illustrations depict how the qualitative carbohydrate decoration of EGFR glycosylation or MUC1 deficiency can impair EGFR signaling. Red crosses indicate that activation of this signaling pathway is compromised, as compared to the situation presented in panel A.
Paper: Regulation of TNF-Related Apoptosis-Inducing Ligand Signaling by Glycosylation. Olivier Micheau. Int J Mol Sci. 2018 Mar;19(3):715. PMC5877576, Figure 11
Pathway figure: EGFR multimerization and signaling, illustrating how carbohydrate-binding proteins or carbohydrate-transferases can directly affect transmembrane receptor signal transduction
